Reaction: L-Alanyl-D-glutamyl-L-lysyl-D-alanyl-D-alanine <-> L-lysine-D-alanine-D-alanine + L-Alanyl-L-glutamate (SABIO-RK)

Bacillus subtilis: enzyme, ykfC (O35010). Source: Evolution of enzymatic activities in the enolase superfamily: functional assignment of unknown proteins in Bacillus subtilis and Escherichia coli as L-Ala-D/L-Glu epimerases (PMID 11747447).
  L-Alanyl-D-glutamyl-L-lysyl-D-alanyl-D-alanine => L-Alanyl-L-glutamate + L-lysine-D-alanine-D-alanine; recombinant; pH 8.5, 30 °C; Km(L-Alanyl-D-glutamyl-L-lysyl-D-alanyl-D-alanine) 0.00031 ± 4e-05 M, kcat/Km(L-Alanyl-D-glutamyl-L-lysyl-D-alanyl-D-alanine) 1.8e+04 M^-1 s^-1, kcat 5.7 ± 0.3 s^-1